An enzyme

Reaction:
- 2-lysophosphatidylcholine + H2O = glycerophosphocholine + a carboxylate

Reactions in KEGG:
- Phosphatidylcholine + 2 H2O <=> sn-Glycero-3-phosphocholine + 2 Fatty acid (R01309)
- sn-Glycero-3-phosphocholine + Carboxylate <=> 2-Acyl-sn-glycero-3-phosphocholine + H2O (R02744)
- 1-Acyl-sn-glycero-3-phosphocholine + H2O <=> sn-Glycero-3-phosphocholine + Fatty acid (R02746)
- 2-Acyl-sn-glycero-3-phosphocholine + H2O <=> sn-Glycero-3-phosphocholine + Fatty acid (R02747)
- 1-Acyl-sn-glycero-3-phosphoethanolamine + H2O <=> Fatty acid + sn-Glycero-3-phosphoethanolamine (R03416)
- 2-Acyl-sn-glycero-3-phosphoethanolamine + H2O <=> Fatty acid + sn-Glycero-3-phosphoethanolamine (R03417)
- 1-Acyl-sn-glycero-3-phosphocholine + H2O <=> sn-Glycero-3-phosphocholine + Carboxylate (R07291)

Substrates:
- 2-lysophosphatidylcholine; H2O

Products:
- glycerophosphocholine; carboxylate

Pathways:
- Glycerophospholipid metabolism (map00564)

Name of this enzyme: lysophospholipase
EC 3.1.1.5
Class: Hydrolases > Acting on ester bonds > Carboxylic-ester hydrolases
Systematic name: 2-lysophosphatidylcholine acylhydrolase
Also called: lecithinase B; lysolecithinase; phospholipase B; lysophosphatidase; lecitholipase; phosphatidase B; lysophosphatidylcholine hydrolase; lysophospholipase A1; lysophopholipase L2; lysophospholipase transacylase; neuropathy target esterase; NTE; NTE-LysoPLA; NTE-lysophospholipase

Orthologs:
- 60kDa lysophospholipase (ASPG, K13278): human ASPG
- lysophospholipase II (LYPLA2, K06130): human LYPLA2; Arabidopsis AT3G15650, AT5G20060
- eosinophil lysophospholipase (galectin-10) (CLC, LGALS10, K13334): human CLC
- lysophospholipase III (LYPLA3, K06129): human PLA2G15
- lysophospholipid hydrolase (NTE, NRE, K14676): human PNPLA6, PNPLA7; budding yeast NTE1
- lysophospholipase I (LYPLA1, K06128): human LYPLA1
- acyl-CoA thioesterase I (tesA, K10804): E. coli tesA
- lysophospholipase (PLB, K13333): budding yeast PLB2, PLB1, PLB3
- phospholipase B1, membrane-associated (PLB1, PLB, K14621): human PLB1
- lysophospholipase (pldB, K01048): E. coli pldB

History:
- EC 3.1.1.5 created 1961, modified 1976, modified 1983

References:
- Abe M et al. Possible identity of lysolecithin acyl-hydrolase with lysolecithin-lysolecithin acyl-transferase in rat-lung soluble fraction. Biochim Biophys Acta 369:361-370 (1974)
- Contardi A and Ercoli A. The enzymic cleavage of lecithin and lysolecithin. Biochem Z 261:275-302 (1933)
- DAWSON RM. Studies on the hydrolysis of lecithin by a Penicillium notatum phospholipase B preparation. Biochem J 70:559-70 (1958) PMID:13607409
- FAIRBAIRN D. The preparation and properties of a lysophospholipase from Penicillium notatum. J Biol Chem 173:705-14 (1948) PMID:18910725
- SHAPIRO B. Purification and properties of a lysolecithinase from pancreas. Biochem J 53:663-6 (1953) PMID:13032127
- van den Bosch H et al. Studies on lysophospholipases. I. Purification and some properties of a lysophospholipase from beef pancreas. Biochim Biophys Acta 296:94-104 (1973) PMID:4693514
- van den Bosch H et al. Lysophospholipase--transacylase from rat lung. Methods Enzymol 71 Pt C:513-21 (1981) PMID:7278668
- van Tienhoven M et al. Human neuropathy target esterase catalyzes hydrolysis of membrane lipids. J Biol Chem 277:20942-8 (2002) PMID:11927584
- Quistad GB et al. Evidence that mouse brain neuropathy target esterase is a lysophospholipase. Proc Natl Acad Sci U S A 100:7983-7 (2003) PMID:12805562
- Lush MJ et al. Neuropathy target esterase and a homologous Drosophila neurodegeneration-associated mutant protein contain a novel domain conserved from bacteria to man. Biochem J 332 ( Pt 1):1-4 (1998) PMID:9576844
- Winrow CJ et al. Loss of neuropathy target esterase in mice links organophosphate exposure to hyperactivity. Nat Genet 33:477-85 (2003) PMID:12640454
